Events in order:
1. Molecular initiating event: Thyroperoxidase, Inhibition [molecular level]
2. Key event: Thyroid hormone synthesis, Decreased [cellular level]
3. Key event: Thyroxine (T4) in serum, Decreased [tissue level]
4. Key event: Decreased, Triiodothyronine (T3) [tissue level]
5. Key event: Reduced, Anterior swim bladder inflation [organ level]
6. Key event: Reduced, Swimming performance [individual level]
7. Adverse outcome: Increased Mortality [population level]
8. Adverse outcome: Decrease, Population growth rate [population level]

Causal links:
- Thyroperoxidase, Inhibition -> Thyroid hormone synthesis, Decreased (adjacent, evidence high, quantitative understanding low)
- Thyroid hormone synthesis, Decreased -> Thyroxine (T4) in serum, Decreased (adjacent, evidence moderate, quantitative understanding low)
- Thyroxine (T4) in serum, Decreased -> Decreased, Triiodothyronine (T3) (adjacent, evidence moderate, quantitative understanding moderate)
- Decreased, Triiodothyronine (T3) -> Reduced, Anterior swim bladder inflation (adjacent, evidence moderate, quantitative understanding moderate)
- Reduced, Anterior swim bladder inflation -> Reduced, Swimming performance (adjacent, evidence moderate, quantitative understanding low)
- Reduced, Swimming performance -> Increased Mortality (adjacent, evidence moderate, quantitative understanding low)
- Increased Mortality -> Decrease, Population growth rate (adjacent, evidence moderate, quantitative understanding moderate)
- Thyroperoxidase, Inhibition -> Thyroxine (T4) in serum, Decreased (non-adjacent, evidence high, quantitative understanding low)
- Thyroxine (T4) in serum, Decreased -> Reduced, Anterior swim bladder inflation (non-adjacent, evidence moderate, quantitative understanding moderate)

Prototypical stressors: Methimazole (CAS 60-56-0); Mercaptobenzothiazole (CAS 149-30-4); Propylthiouracil (CAS 51-52-5)

Taxa (evidence): zebrafish (high), fathead minnow (high)
Life stages: Larvae (high)
Sex: Unspecific (moderate)

Name: Thyroperoxidase inhibition leading to increased mortality via reduced anterior swim bladder inflation
Adverse outcome pathway 159, AOP-Wiki. Short name: TPOi anterior swim bladder
OECD status: WPHA/WNT Endorsed

Abstract:
This AOP describes the sequence of events leading from thyroperoxidase inhibition to increased mortality via reduced anterior swim bladder inflation. The enzyme thyroperoxidase (TPO) is essential for the synthesis of thyroxine (T4) and triiodothyronine (T3) in the thyroid follicles. Inhibition of TPO reduces thyroid hormone (TH) levels. Thyroid hormones are critical in regulating developmental processes and thyroid hormone disruption can interfere with normal development. Swim bladder inflation is known to be under TH control (Brown et al., 1988; Liu and Chan, 2002). Many fish species have a swim bladder which is a gas-filled organ that typically consists of two chambers (Robertson et al., 2007). The posterior chamber inflates during early development in the embryonic phase, while the anterior chamber inflates during late development in the larval phase. Both the posterior and the anterior chamber have an important role in regulating buoyancy, and the anterior chamber has an additional role in hearing (Robertson et al., 2007).
This AOP describes how inhibition of TPO results in decreased synthesis of THs in the thyroid follicles. This reduces the availability of T4 for conversion to the more biologically active T3. Reduced T3 levels prohibit normal inflation of the anterior swim bladder chamber. Due to its role in regulating buoyancy, this results in reduced swimming performance. Since reduced swimming performance results in a decreased ability to forage and avoid predators, this reduces chances of survival. The final adverse outcome is a decrease of the population growth rate. Since many AOPs eventually lead to this more general adverse outcome at the population level, the more specific and informative adverse outcome at the organismal level, increased mortality, is used in the AOP title. Support for this AOP is mainly based on chemical exposures in zebrafish and fathead minnows (Nelson et al., 2016; Godfrey et al., 2017; Stinckens et al., 2016, 2020). Convincing evidence comes from a TPO knockout study in zebrafish confirming that anterior inflation was reduced (Fang et al. 2022). Additional evidence of a link between reduced TH synthesis and reduced anterior chamber inflation is available from a study where a mutation was inserted in the gene coding for dual oxidase, another enzyme that is important for TH synthesis since it provides hydrogen peroxide for iodide oxidation (Chopra et al., 2019).
This AOP is part of a larger AOP network describing how decreased synthesis and/or decreased biological activation of THs leads to incomplete or improper inflation of the swim bladder, leading to reduced swimming performance, increased mortality and decreased population trajectory (Knapen et al., 2018; Knapen et al., 2020; Villeneuve et al., 2018). Apart from the upstream part, the current AOP is identical to the corresponding AOPs leading from DIO1 and DIO2 inhibition to increased mortality via anterior swim bladder inflation (https://aopwiki.org/aops/156, https://aopwiki.org/aops/158).

Background:
The larger AOP network describing the effect of deiodinase and thyroperoxidase inhibition on swim bladder inflation consists of 5 AOPs:
- Deiodinase 2 inhibition leading to increased mortality via reduced posterior swim bladder inflation: https://aopwiki.org/aops/155
- Deiodinase 2 inhibition leading to increased mortality via reduced anterior swim bladder inflation: https://aopwiki.org/aops/156
- Deiodinase 1 inhibition leading to increased mortality via reduced posterior swim bladder inflation : https://aopwiki.org/aops/157
- Deiodinase 1 inhibition leading to increased mortality via reduced anterior swim bladder inflation : https://aopwiki.org/aops/158
- Thyroperoxidase inhibition leading to increased mortality via reduced anterior swim bladder inflation: https://aopwiki.org/aops/159
The development of these AOPs was mainly based on a series of dedicated experiments (using a set of reference chemicals as prototypical stressors) in zebrafish and fathead minnow that form the core of the empirical evidence. Specific literature searches were used to add evidence from other studies, mainly in zebrafish and fathead minnow. No systematic review approach was applied.

Evidence for chemical initiation (Thyroperoxidase, Inhibition):
There is a wealth of information on the inhibition of TPO by drugs such as MMI and PTU, as well as environmental xenobiotics. In the landmark paper on TH system disruption by environmental chemicals, Brucker-Davis (1998) identified environmental chemicals that depressed TH synthesis by inhibiting TPO. Hurley (1998) listed TPO as a major target for thyroid tumor inducing pesticides. More recent work has tested over 1000 chemicals using a high-throughput screening assay (Paul-Friedman et al., 2016).

Regulatory relevance (Increased Mortality):
Increased mortality is one of the most common regulatory assessment endpoints, along with reduced growth and reduced reproduction.

Regulatory relevance (Decrease, Population growth rate):
Maintenance of sustainable fish and wildlife populations (i.e., adequate to ensure long-term delivery of valued ecosystem services) is a widely accepted regulatory goal upon which risk assessments and risk management decisions are based.

Overall assessment:
The attached document includes:
- Support for biological plausibility of KERs
- Support for essentiality of KEs
- Empirical support for KERs
- Dose and temporal concordance table covering the larger AOP network
Overall, the weight of evidence for the sequence of key events laid out in the AOP is moderate to high. Nonetheless, the exact underlying mechanism of TH disruption leading to impaired swim bladder inflation is not understood.

Domain of applicability:
Taxonomic: Organogenesis of the swim bladder begins with an evagination from the gut. In physostomous fish, a connection between the swim bladder and the gut is retained. In physoclystous fish, once initial inflation by gulping atmospheric air at the water surface has occurred, the swim bladder is closed off from the digestive tract and swim bladder volume is regulated by gas secretion into the swim bladder (Woolley and Qin, 2010). This AOP is currently mainly based on experimental evidence from studies on zebrafish and fathead minnows, physostomous fish with a two-chambered swim bladder. This AOP is not applicable to fish that do not have a second swim bladder chamber that inflates during larval development, e.g., the Japanese rice fish or medaka (Oryzias latipes).
Life stage: The current AOP is applicable to the larval life stage, the period in which the anterior chamber of the swim bladder inflates (21 days post fertilization in zebrafish).
Sex: All key events in this AOP are plausibly applicable to both sexes. Sex differences are not often investigated in tests using early life stages of fish. For zebrafish and fathead minnow, it is currently unclear whether sex-related differences are important in determining the magnitude of the changes across the sequence of events in this AOP. Different fish species have different sex determination and differentiation strategies. Zebrafish do not have identifiable heteromorphic sex chromosomes and sex is determined by multiple genes and influenced by the environment (Nagabhushana and Mishra, 2016). Zebrafish are undifferentiated gonochorists since both sexes initially develop an immature ovary (Maack and Segner, 2003). Immature ovary development progresses until approximately the onset of the third week. Later, in female fish immature ovaries continue to develop further, while male fish undergo transformation of ovaries into testes. Final transformation into testes varies among male individuals, however finishes usually around 6 weeks post fertilization. Since the anterior chamber inflates around 21 days post fertilization in zebrafish, sex differences are expected to play a minor role in the current AOP. Fathead minnow gonad differentiation also occurs during larval development. Fathead minnows utilize a XY sex determination strategy and markers can be used to genotype sex in life stages where the sex is not yet clearly defined morphologically (Olmstead et al., 2011). Ovarian differentiation starts at 10 dph followed by rapid development (Van Aerle et al., 2004). At 25 dph germ cells of all stages up to the primary oocytes stage were present and at 120 dph, vitellogenic oocytes were present. The germ cells (spermatogonia) of the developing testes only entered meiosis around 90–120 dph. Mature testes with spermatozoa are present around 150 dph. Since the anterior chamber inflates around 14 days post fertilization (9 dph) in fathead minnows, sex differences are expected to play a minor role in the current AOP.

Essentiality of the key events:
Overall, the confidence in the supporting data for essentiality of KEs within the AOP is moderate. There is indirect evidence that reduced thyroid hormone synthesis causes reduced anterior swim bladder inflation from a study where a similar MIE was targeted: Chopra et al. (2019) showed that knockdown of dual oxidase, another enzyme that is important for TH synthesis since it provides hydrogen peroxide for iodide oxidation, reduced anterior swim bladder inflation. It should be noted that dual oxidase also plays a role in oxidative stress. Additionally, there is indirect evidence from deiodinase knockdowns supporting the downstream part of the AOP linking decreased T3 levels to reduced swim bladder inflation (targeted at posterior chamber inflation, not specifically at anterior chamber inflation, see AOPs 155-158). There is also evidence that alleviation of the effect on anterior chamber inflation reduces the effect on swimming performance.

Weight of evidence:
Biological plausibility: see Table. Overall, the weight of evidence for the biological plausibility of the KERs in the AOP is moderate since there is empirical support for an association between the sets of KEs and the KERs are plausible based on analogy to accepted biological relationships, but scientific understanding is not completely established.
Empirical support: see Table. Overall, the empirical support for the KERs in the AOP is moderate since dependent changes in sets of KEs following exposure to several specific stressors has been demonstrated, with limited evidence for dose and temporal concordance and some uncertainties.

Known modulating factors:
Modulating Factor (MF) | Influence or Outcome | KER(s) involved
| |

Quantitative considerations:
There is some level of quantitative understanding that can form the basis for development of a quantitative AOP. Quantitative relationships between reduced T4 and reduced T3, and between reduced T3 and reduced anterior chamber inflation were established. The latter is particularly critical for linking impaired swim bladder inflation to TH disruption.

Potential applications:
A growing number of environmental pollutants are known to adversely affect the thyroid hormone system, and major gaps have been identified in the tools available for the identification, and the hazard and risk assessment of these thyroid hormone disrupting chemicals. Villeneuve et al. (2014) discussed the relevance of swim bladder inflation as a potential key event and endpoint of interest in fish tests. Knapen et al. (2020) provide an example of how the adverse outcome pathway (AOP) framework and associated data generation can address current testing challenges in the context of fish early-life stage tests, and fish tests in general. While the AOP is only applicable to fish, some of the upstream KEs are relevant across vertebrates. The taxonomic domain of applicability call of the KEs can be found on the respective pages. A suite of assays covering all the essential biological processes involved in the underlying toxicological pathways can be implemented in a tiered screening and testing approach for thyroid hormone disruption in fish, using the levels of assessment of the OECD’s Conceptual Framework for the Testing and Assessment of Endocrine Disrupting Chemicals as a guide. Specifically, for this AOP, thyroperoxidase inhibition can be assessed using an in chemico assay, measurements of T4 and T3 levels could be added to the Fish Embryo Acute Toxicity (FET) test (OECD TG 236), the Fish Early Life Stage Toxicity (FELS) Test (OECD TG210) and the Fish Sexual Development Test (FSDT), and assessments of anterior chamber inflation and swimming performance could be added to the FELS Test and FSDT.
Thyroid hormone system disruption causes multiple unspecific effects. Addition of TH measurements could aid in increasing the diagnostic capacity of a battery of endpoints since they are specific to the TH system. A battery of endpoints would ideally include the MIE, the AO and TH levels as the causal link. It is also in this philosophy that TH measurements are currently being considered as one of the endpoints in project 2.64 of the OECD TG work plan, “Inclusion of thyroid endpoints in OECD fish Test Guidelines”. While thyroid hormone measurements showed low levels of variation and were highly predictive of downstream effects in dedicated experiments to support this AOP, more variability may be present in other studies. Because of the rapid development in fish, it is important to compare thyroid hormone levels within specific developmental stages. For example, clear changes in thyroid hormone levels have been observed in zebrafish at 5, 14, 21 and 32 dpf (Stinckens et al., 2016; Stinckens et al., 2020) and in fathead minnows at 4, 6, 10, 14, 18 and 21 dpf (Nelson et al., 2016; Cavallin et al., 2017) using liquid chromatography tandem mass spectrometry (LC−MS/MS).

References:
Brown, C.L., Doroshov, S.I., Nunez, J.M., Hadley, C., Vaneenennaam, J., Nishioka, R.S., Bern, H.A., 1988. MATERNAL TRIIODOTHYRONINE INJECTIONS CAUSE INCREASES IN SWIMBLADDER INFLATION AND SURVIVAL RATES IN LARVAL STRIPED BASS, MORONE-SAXATILIS. Journal of Experimental Zoology 248, 168-176.
Chopra, K., Ishibashi, S., Amaya, E., 2019. Zebrafish duox mutations provide a model for human congenital hypothyroidism. Biology Open 8.
Flores MV, Crawford KC, Pullin LM, Hall CJ, Crosier KE, Crosier PS. 2010. Dual oxidase in the intestinal epithelium of zebrafish larvae has anti-bacterial properties. Biochemical and Biophysical Research Communications. 400(1):164-168.
Godfrey, A., Hooser, B., Abdelmoneim, A., Horzmann, K.A., Freemanc, J.L., Sepulveda, M.S., 2017. Thyroid disrupting effects of halogenated and next generation chemicals on the swim bladder development of zebrafish. Aquatic Toxicology 193, 228-235.
Knapen, D., Angrish, M.M., Fortin, M.C., Katsiadaki, I., Leonard, M., Margiotta-Casaluci, L., Munn, S., O'Brien, J.M., Pollesch, N., Smith, L.C., Zhang, X.W., Villeneuve, D.L., 2018. Adverse outcome pathway networks I: Development and applications. Environmental Toxicology and Chemistry 37, 1723-1733.
Knapen, D., Stinckens, E., Cavallin, J.E., Ankley, G.T., Holbech, H., Villeneuve, D.L., Vergauwen, L., 2020. Toward an AOP Network-Based Tiered Testing Strategy for the Assessment of Thyroid Hormone Disruption. Environmental Science & Technology 54, 8491-8499.
Liu, Y.W., Chan, W.K., 2002. Thyroid hormones are important for embryonic to larval transitory phase in zebrafish. Differentiation 70, 36-45.
Maack, G., Segner, H., 2003. Morphological development of the gonads in zebrafish. Journal of Fish Biology 62, 895-906.
Nagabhushana A, Mishra RK. 2016. Finding clues to the riddle of sex determination in zebrafish. Journal of Biosciences. 41(1):145-155.
Nelson, K., Schroeder, A., Ankley, G., Blackwell, B., Blanksma, C., Degitz, S., Flynn, K., Jensen, K., Johnson, R., Kahl, M., Knapen, D., Kosian, P., Milsk, R., Randolph, E., Saari, T., Stinckens, E., Vergauwen, L., Villeneuve, D., 2016. Impaired anterior swim bladder inflation following exposure to the thyroid peroxidase inhibitor 2-mercaptobenzothiazole part I: Fathead minnow. Aquatic Toxicology 173, 192-203.
Niethammer P, Grabher C, Look AT, Mitchison TJ. 2009. A tissue-scale gradient of hydrogen peroxide mediates rapid wound detection in zebrafish. Nature. 459(7249):996-U123.
Olmstead AW, Villeneuve DL, Ankley GT, Cavallin JE, Lindberg-Livingston A, Wehmas LC, Degitz SJ. 2011. A method for the determination of genetic sex in the fathead minnow, pimephales promelas, to support testing of endocrine-active chemicals. Environmental Science & Technology. 45(7):3090-3095.
Robertson, G.N., McGee, C.A.S., Dumbarton, T.C., Croll, R.P., Smith, F.M., 2007. Development of the swimbladder and its innervation in the zebrafish, Danio rerio. Journal of Morphology 268, 967-985.
Stinckens, E., Vergauwen, L., Blackwell, B.R., Anldey, G.T., Villeneuve, D.L., Knapen, D., 2020. Effect of Thyroperoxidase and Deiodinase Inhibition on Anterior Swim Bladder Inflation in the Zebrafish. Environmental Science & Technology 54, 6213-6223.
Stinckens, E., Vergauwen, L., Schroeder, A., Maho, W., Blackwell, B., Witters, H., Blust, R., Ankley, G., Covaci, A., Villeneuve, D., Knapen, D., 2016. Impaired anterior swim bladder inflation following exposure to the thyroid peroxidase inhibitor 2-mercaptobenzothiazole part II: Zebrafish. Aquatic Toxicology 173, 204-217.
van Aerle R, Runnalls TJ, Tyler CR. 2004. Ontogeny of gonadal sex development relative to growth in fathead minnow. Journal of Fish Biology. 64(2):355-369.
Villeneuve, D., Angrish, M., Fortin, M., Katsiadaki, I., Leonard, M., Margiotta-Casaluci, L., Munn, S., O'Brien, J., Pollesch, N., Smith, L., Zhang, X., Knapen, D., 2018. Adverse Outcome Pathway Networks II: Network Analytics. Environ Toxicol Chem doi: 10.1002/etc.4124.
Villeneuve, D., Volz, D.C., Embry, M.R., Ankley, G.T., Belanger, S.E., Leonard, M., Schirmer, K., Tanguay, R., Truong, L., Wehmas, L., 2014. Investigating alternatives to the fish early-life stage test: a strategy for discovering and annotating adverse outcome pathways for early fish development. Environmental Toxicology and Chemistry 33, 158-169.
Woolley, L.D., Qin, J.G., 2010. Swimbladder inflation and its implication to the culture of marine finfish larvae. Reviews in Aquaculture 2, 181-190.
Xu JP, Zhang RT, Zhang T, Zhao G, Huang Y, Wang HL, Liu JX. 2017. Copper impairs zebrafish swimbladder development by down-regulating wnt signaling. Aquatic Toxicology. 192:155-164.
Zhou XY, Zhang T, Ren L, Wu JJ, Wang WM, Liu JX. 2016. Copper elevated embryonic hemoglobin through reactive oxygen species during zebrafish erythrogenesis. Aquatic Toxicology. 175:1-11.